2-trans-4-cis-dienoyl-CoAs (cpd21918) in ModelSEED biochemistry

formula C26H35N7O17P3RS, charge -4; SMILES */C=C\C=C\C(=O)SCCNC(=O)CCNC(=O)[C@H](O)C(C)(C)COP(=O)([O-])OP(=O)([O-])OC[C@H]1O[C@@H](n2cnc3c(N)ncnc32)[C@H](O)[C@@H]1OP(=O)([O-])[O-]

Synonyms: a (2E,4Z)-2,4-dienoyl-CoA; a (2E,4Z)-dienoyl-CoA; a 2-trans-4-cis-dienoyl-CoA; trans-2-cis-4-dienoyl-CoA(4-)

MetaCyc 2-trans-4-cis-dienoyl-CoAs; ChEBI 85099

Formed in:
- NADP + TRANS-D2-ENOYL-COA <=> NADPH + H+ + 2-trans-4-cis-dienoyl-CoAs (rxn60643)
Consumed in:
- NADPH + 2-trans-4-cis-dienoyl-CoAs <=> NADP + H+ + Trans-3-enoyl-CoAs (rxn24470, EC 1.3.1.34)
- NADPH + H+ + 2-trans-4-cis-dienoyl-CoAs <=> NADP + a 4,5-saturated-(2E)-enoyl-CoA (rxn52046)
- NADPH + H+ + 2-trans-4-cis-dienoyl-CoAs <=> NADP + a 4,5-saturated-(3E)-enoyl-CoA (rxn55146)